Curated chemical-gene interactions, Comparative Toxicogenomics Database
Organism: Sus scrofa

The compound results in increased expression of mRNA:
- NOS3 (PMID 11382920)

Compound: Lactates (MeSH D007773)
